Organism: not recorded

Reactions catalysed
D-Xylose + NADPH + Hydrogen Ion <=> D-Xylitol + NADP

Enzyme or complex: Aldehyde reductase (MGC68609 protein, akr1b1, UniProt Q6PAB5)